Relations of Homo sapiens RASL10B in Comparative Toxicogenomics Database, through Pathway Commons
This database curates links between chemicals and genes. Its gene-to-gene pairs are inferred by rule, often only because both genes are linked to the same chemical, so the cited papers may not show a direct effect.

RASL10B has its expression controlled by INS [PMID 28628672]; TGFB1 [PMID 30165855].
RASL10B is affected by 17beta-estradiol [PMID 30165855]; 2,2',4,4',5,5'-hexachlorobiphenyl [PMID 23146750]; 2,2',4,4'-Tetrabromodiphenyl ether [PMID 23146750, 27291303]; 3,3',4,4',5-pentachlorobiphenyl [PMID 23146750]; 3-isobutyl-1-methyl-7H-xanthine [PMID 28628672]; CD437 [PMID 12958071]; N-methyl-4-phenylpyridinium [PMID 24810058]; O-methyleugenol [PMID 32234424]; Resveratrol [PMID 23557933]; aflatoxin B1 [PMID 32234424]; all-trans-retinoic acid [PMID 23724009]; aristolochic acid A [PMID 33212167]; benzo[a]pyrene [PMID 27901495]; bisphenol A [PMID 23146750, 27571134, 28079927, 28628672, 32156529]; dexamethasone [PMID 28628672]; doxorubicin [PMID 29803840]; indometacin [PMID 28628672]; perfluorooctanoic acid [PMID 23146750]; sunitinib [PMID 31533062]; triclosan [PMID 30510588]; urethane [PMID 28818685]; valproic acid [PMID 25979313, 28001369].